Pathway: L-rhamnose degradation
Organism: Yersinia pestis bv. Antiqua (strain Antiqua)

Class: Carbohydrate degradation

Sub-pathway: glycerone phosphate from L-rhamnose
Step 1 of 3: L-rhamnose isomerase, gene rhaA (YPA_3953), UniProt Q1C0V8, EC 5.3.1.14
  L-rhamnopyranose = L-rhamnulose [RHEA:23160]
  Cofactors: Mn(2+)
  Location: Cytoplasm
  Function: Catalyzes the interconversion of L-rhamnose and L-rhamnulose.
  Evidence for the pathway: by sequence model
Step 2 of 3: Rhamnulokinase, gene rhaB (YPA_3952), UniProt Q1C0V9, EC 2.7.1.5
  L-rhamnulose + ATP = L-rhamnulose 1-phosphate + ADP + H(+) [RHEA:20117]
  Cofactors: Mg(2+)
  Function: Involved in the catabolism of L-rhamnose (6-deoxy-L-mannose). Catalyzes the transfer of the gamma-phosphate group from ATP to the 1-hydroxyl group of L-rhamnulose to yield L-rhamnulose 1-phosphate.
  Evidence for the pathway: by sequence model
Step 3 of 3: Rhamnulose-1-phosphate aldolase, gene rhaD (YPA_3954), UniProt Q1C0V7, EC 4.1.2.19
  L-rhamnulose 1-phosphate = (S)-lactaldehyde + dihydroxyacetone phosphate [RHEA:19689]
  Cofactors: Zn(2+)
  Location: Cytoplasm
  Evidence for the pathway: by sequence model
